Riboflavin biosynthesis protein ribF (ribF, PA4561); also called Riboflavin kinase, Flavokinase, FMN adenylyltransferase, FAD pyrophosphorylase, FAD synthase

Organism: Pseudomonas aeruginosa PAO1
General function: Involved in FMN adenylyltransferase activity
Specific function: ATP + riboflavin = ADP + FMN

Metabolites
Adenosine triphosphate; ADP; FAD; Flavin Mononucleotide; Hydrogen ion; Pyrophosphate; Riboflavin

Gene Ontology
Function: adenylyltransferase activity; catalytic activity; FMN adenylyltransferase activity; kinase activity; nucleotidyltransferase activity; riboflavin kinase activity; transferase activity; transferase activity, transferring phosphorus-containing groups
Process: metabolic process; nitrogen compound metabolic process; riboflavin biosynthetic process; riboflavin metabolic process